Isopentenyl diphosphate biosynthesis via DXP pathway in Stutzerimonas stutzeri (strain A1501) (Pseudomonas stutzeri)

Class: Isoprenoid biosynthesis

Sub-pathway: isopentenyl diphosphate from 1-deoxy-D-xylulose 5-phosphate
Step 1 of 6: 1-deoxy-D-xylulose 5-phosphate reductoisomerase, gene dxr (PST_1543), UniProt A4VJS7, EC 1.1.1.267
  1-deoxy-D-xylulose 5-phosphate + NADPH + H(+) => 2-C-methyl-D-erythritol 4-phosphate + NADP(+) [RHEA:13717]
  Cofactors: Mg(2+), Mn(2+)
  Function: Catalyzes the NADPH-dependent rearrangement and reduction of 1-deoxy-D-xylulose-5-phosphate (DXP) to 2-C-methyl-D-erythritol 4-phosphate (MEP).
  Evidence for the pathway: by sequence model
Step 3 of 6: 4-diphosphocytidyl-2-C-methyl-D-erythritol kinase, gene ispE (PST_3186), UniProt A4VPC3, EC 2.7.1.148
  4-CDP-2-C-methyl-D-erythritol + ATP = 4-CDP-2-C-methyl-D-erythritol 2-phosphate + ADP + H(+) [RHEA:18437]
  Evidence for the pathway: by sequence model
Step 4 of 6: 2-C-methyl-D-erythritol 2,4-cyclodiphosphate synthase, gene ispF (PST_1566), UniProt A4VJV0, EC 4.6.1.12
  4-CDP-2-C-methyl-D-erythritol 2-phosphate = 2-C-methyl-D-erythritol 2,4-cyclic diphosphate + CMP [RHEA:23864]
  Cofactors: a divalent metal cation
  Evidence for the pathway: by sequence model
